A KEGG ortholog group

## Pathways
- Spliceosome (map03040)

## Functional classification
- KEGG Orthology (KO) > Brite Hierarchies > Protein families: genetic information processing > Spliceosome
- KEGG Orthology (KO) > Brite Hierarchies > Protein families: genetic information processing > Chaperones and folding catalysts
- Enzymes > 5. Isomerases > 5.2  cis-trans-Isomerases > 5.2.1  cis-trans Isomerases (only sub-subclass identified to date) > 5.2.1.8  peptidylprolyl isomerase
- Spliceosome > Complex B > U4/U6.U5 tri-snRNP components > U4/U6 snRNP specific factors
- Chaperones and folding catalysts > Protein folding catalysts > Peptidyl prolyl isomerase > Cyclophilin

This ortholog is peptidyl-prolyl isomerase H (cyclophilin H).
KEGG ortholog K09567
Symbol: PPIH, CYPH
EC: 5.2.1.8

## Genes in model organisms
- Homo sapiens (human): PPIH
- Mus musculus (house mouse): Gm17748, Ppih
- Drosophila melanogaster (fruit fly): CG17266
- Caenorhabditis elegans (nematode): cyn-11
- Arabidopsis thaliana (thale cress): AT2G38730
- Rattus norvegicus (rat): Ppih
- Danio rerio (zebrafish): ppih
- Schizosaccharomyces pombe (fission yeast): cyp3
- Oryza sativa japonica (Japanese rice): 4334542

## Cross-references
- GO: 0003755 0016018

## References
- Teigelkamp S et al. The 20kD protein of human [U4/U6.U5] tri-snRNPs is a novel cyclophilin that forms a complex with the U4/U6-specific 60kD and 90kD proteins. RNA 4:127-41 (1998) PMID:9570313
- Reidt U et al. Crystal structure of a complex between human spliceosomal cyclophilin H and a U4/U6 snRNP-60K peptide. J Mol Biol 331:45-56 (2003) doi:10.1016/S0022-2836(03)00684-3
- Wahl MC et al. The spliceosome: design principles of a dynamic RNP machine. Cell 136:701-18 (2009) doi:10.1016/j.cell.2009.02.009
